# 8-Epideoxyloganic acid
KEGG compound C11649

[Properties]
Formula: C16H24O9
Exact mass: 360.1420
Mol weight: 360.36

[Classification]
Glycosides > O-glycosides > Iridoid glycosides

[Cross-references]
PubChem: 13814
KNApSAcK: C00036663
NIKKAJI: J471.969G
